iECIAI1_1343: Nucleotides and nucleic acids
Organism: Escherichia coli IAI1
1 reaction.
The model file names no subsystems; reactions are grouped by the subsystem or pathway that their identifiers have in BiGG, VMH, KEGG or MetaCyc, so a group may be only a fragment of its pathway.

1. Uricase (URIC), EC 1.7.3.3
   2 H2O + O2 + Urate C5H4N4O3 => Allantoin + CO2 + Hydrogen peroxide  (cytosol)